ANXA7 (annexin A7)
Signalling relations curated in SPIKE. Organism: Homo sapiens.

Interacts with: APC (Y2H) [PMID 20936779]; SRI (IP) [PMID 16189514]; S100A10 (IP) [PMID 16189514]; HGS (IP) [PMID 16713569]; ALG2 [PMID 18256029]